# Solute carrier family 35 member C2 (gene SLC35C2, UniProt Q9NQQ7, HMDBP13570); also called Ovarian cancer-overexpressed gene 1 protein

Organism: Homo sapiens
Specific function: May play an important role in the cellular response to tissue hypoxia. May be either a GDP-fucose transporter that competes with SLC35C1 for GDP-fucose, or a factor that otherwise enhances the fucosylation of Notch and is required for optimal Notch signaling in mammalian cells.
Domains: TPT (PF03151)

## Associated metabolites
GDP-fucose

## Gene Ontology
Biological process: positive regulation of Notch signaling pathway; negative regulation of gene expression; protein O-linked fucosylation; UDP-glucose transmembrane transport
Cellular component: endoplasmic reticulum-Golgi intermediate compartment membrane; Golgi apparatus; nucleoplasm; endoplasmic reticulum-Golgi intermediate compartment; integral to membrane; cis-Golgi network
Molecular function: antiporter activity

## References
PMID 14702039, PMID 15489334, PMID 18669648, PMID 17081983, PMID 19413330, PMID 11780052, PMID 10810093, PMID 20068231, PMID 23186163, PMID 21406692, PMID 11856893, PMID 12461647, PMID 20837470